OR6C3 (Homo sapiens): relations recorded in Comparative Toxicogenomics Database

OR6C3 is affected by benzo[a]pyrene [PMID 27901495].